Podophyllotoxin
Homo sapiens, Comparative Toxicogenomics Database, MeSH D011034

Podophyllotoxin results in increased activity of protein:
- CASP2, CASP3, CASP9 (PMID 21916509)

Podophyllotoxin results in decreased expression of protein:
- MAPT (PMID 16930453)

Podophyllotoxin results in increased cleavage of protein:
- PARP1 (PMID 21916509)

Interactions in context:
- Podophyllotoxin inhibits the reaction [pregna-4,17-diene-3,16-dione results in decreased activity of NR1H4 protein] (PMID 25257666)

Effects on cell and tissue processes:
- Podophyllotoxin results in increased apoptotic process, in HaCaT Cells (PMID 33722735)
- [Podophyllotoxin results in increased apoptotic process] which affects the localization of Phosphatidylserines, in HaCaT Cells (PMID 33722735)
- Podophyllotoxin affects ATP metabolic process, in HaCaT Cells (PMID 33722735)
- [Podophyllotoxin affects ATP metabolic process] which results in decreased abundance of Adenosine Triphosphate, in HaCaT Cells (PMID 33722735)
- Podophyllotoxin analog results in increased cell death, in MCF-7 Cells (PMID 22560901)
- Podophyllotoxin results in decreased cell population proliferation, in Lung, Epithelial Cells, Cell Line, Tumor (PMID 21916509)
- Podophyllotoxin results in decreased cell population proliferation, in MCF-7 Cells (PMID 22560901)
- Podophyllotoxin results in decreased cellular metabolic process, in HaCaT Cells (PMID 33722735)
- [Podophyllotoxin affects mitotic cell cycle process] which results in increased G2/M transition of mitotic cell cycle, in HaCaT Cells (PMID 33722735)
- Podophyllotoxin results in decreased membrane organization, in HaCaT Cells, Cell Membrane (PMID 33722735)
- Podophyllotoxin affects mitotic cell cycle process, in HaCaT Cells (PMID 33722735)
- Podophyllotoxin results in increased necrotic cell death, in HaCaT Cells (PMID 33722735)
- Podophyllotoxin results in increased negative regulation of mitotic cell cycle, in Jurkat Cells (PMID 21916509)
- Podophyllotoxin results in increased phosphatidylserine exposure on apoptotic cell surface, in HaCaT Cells (PMID 33722735)
- Podophyllotoxin analog results in increased positive regulation of cell death, in Prostate, Cell Line, Tumor (PMID 25446499)
- Podophyllotoxin analog results in increased positive regulation of cell death, in HeLa Cells (PMID 25446499)
- Podophyllotoxin analog results in increased positive regulation of cell death, in HCT116 Cells (PMID 25446499)
- Podophyllotoxin analog results in increased positive regulation of cell death, in MCF-7 Cells (PMID 25446499)
- Podophyllotoxin analog results in increased positive regulation of cell death, in HEK293 Cells (PMID 25446499)
- Podophyllotoxin results in increased positive regulation of cell death, in Prostate, Cell Line, Tumor (PMID 25446499)
- Podophyllotoxin results in increased positive regulation of cell death, in HeLa Cells (PMID 25446499)
- Podophyllotoxin results in increased positive regulation of cell death, in HCT116 Cells (PMID 25446499)
- Podophyllotoxin results in increased positive regulation of cell death, in MCF-7 Cells (PMID 25446499)
- Podophyllotoxin results in increased positive regulation of cell death, in HEK293 Cells (PMID 25446499)
